iEK1008: Peptidoglycan Metabolism
Organism: Mycobacterium tuberculosis H37Rv
26 reactions and 12 genes.

- L-Alanine + ATP + UDP-N-acetylmuramate => ADP + H+ + Phosphate + UDP-N-acetylmuramoyl-L-alanine in the cytosol. UDP-N-acetylmuramoyl-L-alanine synthetase (EC 6.3.2.8), encoded by murC. Rhea 23372, 23374; KEGG R03193; MetaNetX MNXR141024.
- ATP + D-Glutamate + UDP-N-acetylmuramoyl-L-alanine => ADP + H+ + Phosphate + UDP-N-acetylmuramoyl-L-alanyl-D-glutamate in the cytosol. UDP-N-acetylmuramoyl-L-alanyl-D-glutamate synthetase (EC 6.3.2.9), encoded by murD. Rhea 16430, 16429; KEGG R02783; MetaNetX MNXR105038.
- Meso-2,6-Diaminoheptanedioate + ATP + UDP-N-acetylmuramoyl-L-alanyl-D-glutamate => ADP + H+ + Phosphate + UDP-N-acetylmuramoyl-L-alanyl-D-gamma-glutamyl-meso-2,6-diaminopimelate in the cytosol. UDP-N-acetylmuramoyl-L-alanyl-D-glutamyl-meso-2,6-diaminopimelate synthetase (EC 6.3.2.13), encoded by murE. MetaNetX MNXR105013.
- D-Alanyl-D-alanine + ATP + UDP-N-acetylmuramoyl-L-alanyl-D-gamma-glutamyl-meso-2,6-diaminopimelate => ADP + H+ + Phosphate + UDP-N-acetylmuramoyl-L-alanyl-D-glutamyl-meso-2,6-diaminopimeloyl-D-alanyl-D-alanine in the cytosol. UDP-N-acetylmuramoyl-L-alanyl-D-glutamyl-meso-2,6-diaminopimeloyl-D-alanyl-D-alanine synthetase (EC 6.3.2.10), encoded by murF. MetaNetX MNXR105094.
- Undecaprenyl phosphate + UDP-N-acetylmuramoyl-L-alanyl-D-glutamyl-meso-2,6-diaminopimeloyl-D-alanyl-D-alanine => Undecaprenyl-diphospho-N-acetylmuramoyl-L-alanyl-D-glutamyl-meso-2,6-diaminopimeloyl-D-alanyl-D-alanine + UMP in the cytosol. Phospho-N-acetylmuramoyl-pentapeptide-transferase (meso-2,6-diaminopimelate) (EC 2.7.8.13), encoded by murX. MetaNetX MNXR102373.
- UDP-N-acetyl-D-glucosamine + Undecaprenyl-diphospho-N-acetylmuramoyl-L-alanyl-D-glutamyl-meso-2,6-diaminopimeloyl-D-alanyl-D-alanine => H+ + Undecaprenyl-diphospho-N-acetylmuramoyl-(N-acetylglucosamine)-L-ala-D-glu-meso-2,6-diaminopimeloyl-D-ala-D-ala + UDP in the cytosol. UDP-N-acetylglucosamine-N-acetylmuramyl-(pentapeptide)pyrophosphoryl-undecaprenol N-acetylglucosamine transferase (EC 2.4.1.227), encoded by murG. Rhea 31228, 31227; KEGG R05032, R06174; MetaNetX MNXR139325.
- ATP + Ammonium + Undecaprenyl-diphospho-N-acetylmuramoyl-(N-acetylglucosamine)-L-ala-D-glu-meso-2,6-diaminopimeloyl-D-ala-D-ala => ADP + H+ + Phosphate + Undecaprenyl-diphospho-N-acetylmuramoyl-(N-acetylglucosamine)-L-alanyl-D-glutaminyl-meso-2,6-diaminopimeloyl-D-alanyl-D-alanine in the cytosol. GLNSP3 (EC 6.3.1.2), encoded by glnA3 and glnA1 and glnA2 and glnA4. MetaNetX MNXR143143.
- Undecaprenyl-diphospho-N-acetylmuramoyl-(N-acetylglucosamine)-L-ala-D-glu-meso-2,6-diaminopimeloyl-D-ala-D-ala => H+ + Peptidoglycan subunit of Escherichia coli + Undecaprenyl diphosphate in the cytosol. Peptidoglycan subunit synthesis, encoded by pbpB and Rv3627c. MetaNetX MNXR143306.
- ATP + L-Lysine + UDP-N-acetylmuramoyl-L-alanyl-D-glutamate => ADP + H+ + Phosphate + UDP-N-acetylmuramoyl-L-alanyl-D-glutamyl-L-lysine in the cytosol. UAAGLS1 (EC 6.3.2.7), no gene assigned. MetaNetX MNXR105014.
- D-Alanyl-D-alanine + ATP + UDP-N-acetylmuramoyl-L-alanyl-D-glutamyl-L-lysine => ADP + Phosphate + UDP-N-acetylmuramoyl-L-alanyl-D-glutamyl-L-lysyl-D-alanyl-D-alanine in the cytosol. UDP N acetylmuramoyl L alanyl D glutamyl L lysyl D alanyl D alanine synthetase alpha glutamate (EC 6.3.2.10), encoded by murF. MetaNetX MNXR138915.
- UDP-N-acetylmuramoyl-L-alanyl-D-glutamyl-L-lysyl-D-alanyl-D-alanine + Undecaprenyl phosphate => Undecaprenyl-diphospho-N-acetylmuramoyl-L-alanyl-D-glutamyl-L-lysyl-D-alanyl-D-alanine + UMP in the cytosol. Phospho N acetylmuramoyl pentapeptide transferase alpha glutamate (EC 2.7.8.13), encoded by murX. MetaNetX MNXR138683.
- Undecaprenyl-diphospho-N-acetylmuramoyl-L-alanyl-D-glutamyl-L-lysyl-D-alanyl-D-alanine + UDP-N-acetyl-D-glucosamine => H+ + Undecaprenyl-diphospho-N-acetylmuramoyl-(N-acetylglucosamine)-L-alanyl-D-glutamyl-L-lysyl-D-alanyl-D-alanine + UDP in the cytosol. UDP N acetylglucosamine N acetylmuramyl pentapeptide pyrophosphoryl undecaprenol N acetylglucosamine transferase (EC 2.4.1.227), encoded by murG. MetaNetX MNXR105035.
- ATP + Ammonium + Undecaprenyl-diphospho-N-acetylmuramoyl-(N-acetylglucosamine)-L-alanyl-D-glutamyl-L-lysyl-D-alanyl-D-alanine => ADP + H+ + Phosphate + Undecaprenyl-diphospho-N-acetylmuramoyl-(N-acetylglucosamine)-L-alanyl-D-glutaminyl-L-lysyl-D-alanyl-D-alanine in the cytosol. GLNSP1 (EC 6.3.1.2), encoded by glnA3 and glnA1 and glnA2 and glnA4. MetaNetX MNXR100252.
- Undecaprenyl-diphospho-N-acetylmuramoyl-(N-acetylglucosamine)-L-alanyl-D-glutamyl-L-lysyl-D-alanyl-D-alanine => H+ + Peptidoglycan subunit (for Mycobacterium tuberculosis) + Undecaprenyl diphosphate in the cytosol. PPTGS TB1, encoded by pbpB and Rv3627c. MetaNetX MNXR103146.
- ATP + L-Lysine + UDP-N-acetylmuramoyl-L-alanyl-D-glutamate => ADP + H+ + Phosphate + UDP-N-acetylmuramoyl-L-alanyl-gamma-D-glutamyl-L-lysine in the cytosol. UDP-N-acetylmuramoyl-L-alanyl-D-glutamyl-L-lysine synthetase (gamma-glutamate) (EC 6.3.2.7), no gene assigned. Rhea 17971, 17972; KEGG R02786; MetaNetX MNXR105015.
- D-Alanyl-D-alanine + ATP + UDP-N-acetylmuramoyl-L-alanyl-gamma-D-glutamyl-L-lysine => ADP + Phosphate + UDP-N-acetylmuramoyl-L-alanyl-gamma-D-glutamyl-L-lysyl-D-alanyl-D-alanine in the cytosol. UDP-N-acetylmuramoyl-L-alanyl-D-glutamyl-L-lysyl-D-alanyl-D-alanine synthetase (gamma-glutamate) (EC 6.3.2.10), encoded by murF. MetaNetX MNXR105088.
- UDP-N-acetylmuramoyl-L-alanyl-gamma-D-glutamyl-L-lysyl-D-alanyl-D-alanine + Undecaprenyl phosphate => Undecaprenyl-diphospho-N-acetylmuramoyl-L-alanyl-gamma-D-glutamyl-L-lysyl-D-alanyl-D-alanine + UMP in the cytosol. Phospho-N-acetylmuramoyl-pentapeptide-transferase (gamma-glutamate) (EC 2.7.8.13), encoded by murX. MetaNetX MNXR102372.
- Undecaprenyl-diphospho-N-acetylmuramoyl-L-alanyl-gamma-D-glutamyl-L-lysyl-D-alanyl-D-alanine + UDP-N-acetyl-D-glucosamine => H+ + Undecaprenyl-diphospho-N-acetylmuramoyl-(N-acetylglucosamine)-L-alanyl-gamma-D-glutamyl-L-lysyl-D-alanyl-D-alanine + UDP in the cytosol. UDP-N-acetylglucosamine-N-acetylmuramyl-(pentapeptide)pyrophosphoryl-undecaprenol N-acetylglucosamine transferase (EC 2.4.1.227), encoded by murG. Rhea 23195, 23193; KEGG R05662, R06173; MetaNetX MNXR105036.
- ATP + Ammonium + Undecaprenyl-diphospho-N-acetylmuramoyl-(N-acetylglucosamine)-L-alanyl-gamma-D-glutamyl-L-lysyl-D-alanyl-D-alanine => ADP + H+ + Phosphate + Undecaprenyl-diphospho-N-acetylmuramoyl-(N-acetylglucosamine)-L-alanyl-D-isoglutaminyl-L-lysyl-D-alanyl-D-alanine in the cytosol. Glutamine synthetase (uaaGgla) (EC 6.3.5.-, 6.3.1.2), encoded by glnA3 and glnA1 and glnA2 and glnA4. KEGG R05030; MetaNetX MNXR100253.
- Undecaprenyl-diphospho-N-acetylmuramoyl-(N-acetylglucosamine)-L-alanyl-gamma-D-glutamyl-L-lysyl-D-alanyl-D-alanine => H+ + Peptidoglycan subunit (for Mycobacterium tuberculosis) + Undecaprenyl diphosphate in the cytosol. PPTGS TB2, encoded by pbpB and Rv3627c. MetaNetX MNXR103147.
- L-Alanine + ATP + UDP-N-glycolylmuramate => ADP + H+ + Phosphate + UDP-N-glycolylmuramoyl-L-alanine in the cytosol. UGMAS, encoded by murC. MetaNetX MNXR105093.
- ATP + D-Glutamate + UDP-N-glycolylmuramoyl-L-alanine => ADP + H+ + Phosphate + UDP-N-glycolylmuramoyl-L-alanyl-D-glutamate in the cytosol. UGMAGS, encoded by murD. MetaNetX MNXR105092.
- Meso-2,6-Diaminoheptanedioate + ATP + UDP-N-glycolylmuramoyl-L-alanyl-D-glutamate => ADP + H+ + Phosphate + UDP-N-glycolylmuramoyl-L-alanyl-D-gamma-glutamyl-meso-2,6-diaminopimelate in the cytosol. UGAGDS, encoded by murE. MetaNetX MNXR105078.
- D-Alanyl-D-alanine + ATP + UDP-N-glycolylmuramoyl-L-alanyl-D-gamma-glutamyl-meso-2,6-diaminopimelate => ADP + H+ + Phosphate + UDP-N-glycolylmuramoyl-L-alanyl-D-glutamyl-meso-2,6-diaminopimeloyl-D-alanyl-D-alanine in the cytosol. UGMDDS2, encoded by murF. MetaNetX MNXR105095.
- Undecaprenyl phosphate + UDP-N-glycolylmuramoyl-L-alanyl-D-glutamyl-meso-2,6-diaminopimeloyl-D-alanyl-D-alanine => Undecaprenyl-diphospho-N-glycolylmuramoyl-L-alanyl-D-glutamyl-meso-2,6-diaminopimeloyl-D-alanyl-D-alanine + UMP in the cytosol. PGPPT3, encoded by murX. MetaNetX MNXR102579.
- UDP-N-acetyl-D-glucosamine + Undecaprenyl-diphospho-N-glycolylmuramoyl-L-alanyl-D-glutamyl-meso-2,6-diaminopimeloyl-D-alanyl-D-alanine => H+ + UDP + Undecaprenyl-diphospho-N-glycolylmuramoyl-(N-acetylglucosamine)-L-ala-D-glu-meso-2,6-diaminopimeloyl-D-ala-D-ala in the cytosol. UGGPT3, encoded by murG. MetaNetX MNXR105085.